Curated chemical-gene interactions, Comparative Toxicogenomics Database (part 23 of 24)
Organism: Homo sapiens

- [NOG protein co-treated with the compound co-treated with dorsomorphin co-treated with 4-(5-benzo(1,3)dioxol-5-yl-4-pyridin-2-yl-1H-imidazol-2-yl)benzamide] results in increased expression of SPARC mRNA (PMID 27188386)
- [NOG protein co-treated with the compound co-treated with dorsomorphin co-treated with 4-(5-benzo(1,3)dioxol-5-yl-4-pyridin-2-yl-1H-imidazol-2-yl)benzamide] results in increased expression of SPATA18 mRNA (PMID 27188386)
- [NOG protein co-treated with the compound co-treated with dorsomorphin co-treated with 4-(5-benzo(1,3)dioxol-5-yl-4-pyridin-2-yl-1H-imidazol-2-yl)benzamide] results in increased expression of SPATS2L mRNA (PMID 27188386)
- [NOG protein co-treated with the compound co-treated with dorsomorphin co-treated with 4-(5-benzo(1,3)dioxol-5-yl-4-pyridin-2-yl-1H-imidazol-2-yl)benzamide] results in increased expression of SPCS3 mRNA (PMID 27188386)
- [NOG protein co-treated with the compound co-treated with dorsomorphin co-treated with 4-(5-benzo(1,3)dioxol-5-yl-4-pyridin-2-yl-1H-imidazol-2-yl)benzamide] results in increased expression of SPHK1 mRNA (PMID 27188386)
- [NOG protein co-treated with the compound co-treated with dorsomorphin co-treated with 4-(5-benzo(1,3)dioxol-5-yl-4-pyridin-2-yl-1H-imidazol-2-yl)benzamide] results in increased expression of SPINK1 mRNA (PMID 27188386)
- [NOG protein co-treated with the compound co-treated with dorsomorphin co-treated with 4-(5-benzo(1,3)dioxol-5-yl-4-pyridin-2-yl-1H-imidazol-2-yl)benzamide] results in increased expression of SPOCK3 mRNA (PMID 27188386)
- [NOG protein co-treated with the compound co-treated with dorsomorphin co-treated with 4-(5-benzo(1,3)dioxol-5-yl-4-pyridin-2-yl-1H-imidazol-2-yl)benzamide] results in increased expression of SPP1 mRNA (PMID 27188386)
- [NOG protein co-treated with the compound co-treated with dorsomorphin co-treated with 4-(5-benzo(1,3)dioxol-5-yl-4-pyridin-2-yl-1H-imidazol-2-yl)benzamide] results in increased expression of SPPL2A mRNA (PMID 27188386)
- [NOG protein co-treated with the compound co-treated with dorsomorphin co-treated with 4-(5-benzo(1,3)dioxol-5-yl-4-pyridin-2-yl-1H-imidazol-2-yl)benzamide] results in increased expression of SPRY4 mRNA (PMID 27188386)
- [NOG protein co-treated with the compound co-treated with dorsomorphin co-treated with 4-(5-benzo(1,3)dioxol-5-yl-4-pyridin-2-yl-1H-imidazol-2-yl)benzamide] results in increased expression of SPSB4 mRNA (PMID 27188386)
- [NOG protein co-treated with the compound co-treated with dorsomorphin co-treated with 4-(5-benzo(1,3)dioxol-5-yl-4-pyridin-2-yl-1H-imidazol-2-yl)benzamide] results in increased expression of SPTLC3 mRNA (PMID 27188386)
- [NOG protein co-treated with the compound co-treated with dorsomorphin co-treated with 4-(5-benzo(1,3)dioxol-5-yl-4-pyridin-2-yl-1H-imidazol-2-yl)benzamide] results in increased expression of SPX mRNA (PMID 27188386)
- [NOG protein co-treated with the compound co-treated with dorsomorphin co-treated with 4-(5-benzo(1,3)dioxol-5-yl-4-pyridin-2-yl-1H-imidazol-2-yl)benzamide] results in increased expression of SQSTM1 mRNA (PMID 27188386)
- [NOG protein co-treated with the compound co-treated with dorsomorphin co-treated with 4-(5-benzo(1,3)dioxol-5-yl-4-pyridin-2-yl-1H-imidazol-2-yl)benzamide] results in increased expression of SRPX2 mRNA (PMID 27188386)
- [NOG protein co-treated with the compound co-treated with dorsomorphin co-treated with 4-(5-benzo(1,3)dioxol-5-yl-4-pyridin-2-yl-1H-imidazol-2-yl)benzamide] results in increased expression of SRSF4 mRNA (PMID 27188386)
- [NOG protein co-treated with the compound co-treated with dorsomorphin co-treated with 4-(5-benzo(1,3)dioxol-5-yl-4-pyridin-2-yl-1H-imidazol-2-yl)benzamide] results in increased expression of SRXN1 mRNA (PMID 27188386)
- [NOG protein co-treated with the compound co-treated with dorsomorphin co-treated with 4-(5-benzo(1,3)dioxol-5-yl-4-pyridin-2-yl-1H-imidazol-2-yl)benzamide] results in increased expression of SS18 mRNA (PMID 27188386)
- [NOG protein co-treated with the compound co-treated with dorsomorphin co-treated with 4-(5-benzo(1,3)dioxol-5-yl-4-pyridin-2-yl-1H-imidazol-2-yl)benzamide] results in increased expression of SSPN mRNA (PMID 27188386)
- [NOG protein co-treated with the compound co-treated with dorsomorphin co-treated with 4-(5-benzo(1,3)dioxol-5-yl-4-pyridin-2-yl-1H-imidazol-2-yl)benzamide] results in increased expression of SSR1 mRNA (PMID 27188386)
- [NOG protein co-treated with the compound co-treated with dorsomorphin co-treated with 4-(5-benzo(1,3)dioxol-5-yl-4-pyridin-2-yl-1H-imidazol-2-yl)benzamide] results in increased expression of SST mRNA (PMID 27188386)
- [NOG protein co-treated with the compound co-treated with dorsomorphin co-treated with 4-(5-benzo(1,3)dioxol-5-yl-4-pyridin-2-yl-1H-imidazol-2-yl)benzamide] results in increased expression of SSX1 mRNA (PMID 27188386)
- [NOG protein co-treated with the compound co-treated with dorsomorphin co-treated with 4-(5-benzo(1,3)dioxol-5-yl-4-pyridin-2-yl-1H-imidazol-2-yl)benzamide] results in increased expression of ST14 mRNA (PMID 27188386)
- [NOG protein co-treated with the compound co-treated with dorsomorphin co-treated with 4-(5-benzo(1,3)dioxol-5-yl-4-pyridin-2-yl-1H-imidazol-2-yl)benzamide] results in increased expression of ST20-AS1 mRNA (PMID 27188386)
- [NOG protein co-treated with the compound co-treated with dorsomorphin co-treated with 4-(5-benzo(1,3)dioxol-5-yl-4-pyridin-2-yl-1H-imidazol-2-yl)benzamide] results in increased expression of ST3GAL1 mRNA (PMID 27188386)
- [NOG protein co-treated with the compound co-treated with dorsomorphin co-treated with 4-(5-benzo(1,3)dioxol-5-yl-4-pyridin-2-yl-1H-imidazol-2-yl)benzamide] results in increased expression of ST6GALNAC1 mRNA (PMID 27188386)
- [NOG protein co-treated with the compound co-treated with dorsomorphin co-treated with 4-(5-benzo(1,3)dioxol-5-yl-4-pyridin-2-yl-1H-imidazol-2-yl)benzamide] results in increased expression of ST6GALNAC2 mRNA (PMID 27188386)
- [NOG protein co-treated with the compound co-treated with dorsomorphin co-treated with 4-(5-benzo(1,3)dioxol-5-yl-4-pyridin-2-yl-1H-imidazol-2-yl)benzamide] results in increased expression of ST7L mRNA (PMID 27188386)
- [NOG protein co-treated with the compound co-treated with dorsomorphin co-treated with 4-(5-benzo(1,3)dioxol-5-yl-4-pyridin-2-yl-1H-imidazol-2-yl)benzamide] results in increased expression of ST7 mRNA (PMID 27188386)
- [NOG protein co-treated with the compound co-treated with dorsomorphin co-treated with 4-(5-benzo(1,3)dioxol-5-yl-4-pyridin-2-yl-1H-imidazol-2-yl)benzamide] results in increased expression of ST8SIA4 mRNA (PMID 27188386)
- [NOG protein co-treated with the compound co-treated with dorsomorphin co-treated with 4-(5-benzo(1,3)dioxol-5-yl-4-pyridin-2-yl-1H-imidazol-2-yl)benzamide] results in increased expression of STAM2 mRNA (PMID 27188386)
- [NOG protein co-treated with the compound co-treated with dorsomorphin co-treated with 4-(5-benzo(1,3)dioxol-5-yl-4-pyridin-2-yl-1H-imidazol-2-yl)benzamide] results in increased expression of STAP2 mRNA (PMID 27188386)
- [NOG protein co-treated with the compound co-treated with dorsomorphin co-treated with 4-(5-benzo(1,3)dioxol-5-yl-4-pyridin-2-yl-1H-imidazol-2-yl)benzamide] results in increased expression of STAT1 mRNA (PMID 27188386)
- [NOG protein co-treated with the compound co-treated with dorsomorphin co-treated with 4-(5-benzo(1,3)dioxol-5-yl-4-pyridin-2-yl-1H-imidazol-2-yl)benzamide] results in increased expression of STC2 mRNA (PMID 27188386)
- [NOG protein co-treated with the compound co-treated with dorsomorphin co-treated with 4-(5-benzo(1,3)dioxol-5-yl-4-pyridin-2-yl-1H-imidazol-2-yl)benzamide] results in increased expression of STEAP1B mRNA (PMID 27188386)
- [NOG protein co-treated with the compound co-treated with dorsomorphin co-treated with 4-(5-benzo(1,3)dioxol-5-yl-4-pyridin-2-yl-1H-imidazol-2-yl)benzamide] results in increased expression of STEAP1 mRNA (PMID 27188386)
- [NOG protein co-treated with the compound co-treated with dorsomorphin co-treated with 4-(5-benzo(1,3)dioxol-5-yl-4-pyridin-2-yl-1H-imidazol-2-yl)benzamide] results in increased expression of STEAP3 mRNA (PMID 27188386)
- [NOG protein co-treated with the compound co-treated with dorsomorphin co-treated with 4-(5-benzo(1,3)dioxol-5-yl-4-pyridin-2-yl-1H-imidazol-2-yl)benzamide] results in increased expression of STK17A mRNA (PMID 27188386)
- [NOG protein co-treated with the compound co-treated with dorsomorphin co-treated with 4-(5-benzo(1,3)dioxol-5-yl-4-pyridin-2-yl-1H-imidazol-2-yl)benzamide] results in increased expression of STOML3 mRNA (PMID 27188386)
- [NOG protein co-treated with the compound co-treated with dorsomorphin co-treated with 4-(5-benzo(1,3)dioxol-5-yl-4-pyridin-2-yl-1H-imidazol-2-yl)benzamide] results in increased expression of STON2 mRNA (PMID 27188386)
- [NOG protein co-treated with the compound co-treated with dorsomorphin co-treated with 4-(5-benzo(1,3)dioxol-5-yl-4-pyridin-2-yl-1H-imidazol-2-yl)benzamide] results in increased expression of STRN mRNA (PMID 27188386)
- [NOG protein co-treated with the compound co-treated with dorsomorphin co-treated with 4-(5-benzo(1,3)dioxol-5-yl-4-pyridin-2-yl-1H-imidazol-2-yl)benzamide] results in increased expression of STS mRNA (PMID 27188386)
- [NOG protein co-treated with the compound co-treated with dorsomorphin co-treated with 4-(5-benzo(1,3)dioxol-5-yl-4-pyridin-2-yl-1H-imidazol-2-yl)benzamide] results in increased expression of STX3 mRNA (PMID 27188386)
- [NOG protein co-treated with the compound co-treated with dorsomorphin co-treated with 4-(5-benzo(1,3)dioxol-5-yl-4-pyridin-2-yl-1H-imidazol-2-yl)benzamide] results in increased expression of STXBP5 mRNA (PMID 27188386)
- [NOG protein co-treated with the compound co-treated with dorsomorphin co-treated with 4-(5-benzo(1,3)dioxol-5-yl-4-pyridin-2-yl-1H-imidazol-2-yl)benzamide] results in increased expression of STXBP6 mRNA (PMID 27188386)
- [NOG protein co-treated with the compound co-treated with dorsomorphin co-treated with 4-(5-benzo(1,3)dioxol-5-yl-4-pyridin-2-yl-1H-imidazol-2-yl)benzamide] results in increased expression of STYK1 mRNA (PMID 27188386)
- [NOG protein co-treated with the compound co-treated with dorsomorphin co-treated with 4-(5-benzo(1,3)dioxol-5-yl-4-pyridin-2-yl-1H-imidazol-2-yl)benzamide] results in increased expression of SULF2 mRNA (PMID 27188386)
- [NOG protein co-treated with the compound co-treated with dorsomorphin co-treated with 4-(5-benzo(1,3)dioxol-5-yl-4-pyridin-2-yl-1H-imidazol-2-yl)benzamide] results in increased expression of SULT1A1 mRNA (PMID 27188386)
- [NOG protein co-treated with the compound co-treated with dorsomorphin co-treated with 4-(5-benzo(1,3)dioxol-5-yl-4-pyridin-2-yl-1H-imidazol-2-yl)benzamide] results in increased expression of SULT1A2 mRNA (PMID 27188386)
- [NOG protein co-treated with the compound co-treated with dorsomorphin co-treated with 4-(5-benzo(1,3)dioxol-5-yl-4-pyridin-2-yl-1H-imidazol-2-yl)benzamide] results in increased expression of SULT1C2 mRNA (PMID 27188386)
- [NOG protein co-treated with the compound co-treated with dorsomorphin co-treated with 4-(5-benzo(1,3)dioxol-5-yl-4-pyridin-2-yl-1H-imidazol-2-yl)benzamide] results in increased expression of SULT1C4 mRNA (PMID 27188386)
- [NOG protein co-treated with the compound co-treated with dorsomorphin co-treated with 4-(5-benzo(1,3)dioxol-5-yl-4-pyridin-2-yl-1H-imidazol-2-yl)benzamide] results in increased expression of SV2C mRNA (PMID 27188386)
- [NOG protein co-treated with the compound co-treated with dorsomorphin co-treated with 4-(5-benzo(1,3)dioxol-5-yl-4-pyridin-2-yl-1H-imidazol-2-yl)benzamide] results in increased expression of SVEP1 mRNA (PMID 27188386)
- [NOG protein co-treated with the compound co-treated with dorsomorphin co-treated with 4-(5-benzo(1,3)dioxol-5-yl-4-pyridin-2-yl-1H-imidazol-2-yl)benzamide] results in increased expression of SVIL mRNA (PMID 27188386)
- [NOG protein co-treated with the compound co-treated with dorsomorphin co-treated with 4-(5-benzo(1,3)dioxol-5-yl-4-pyridin-2-yl-1H-imidazol-2-yl)benzamide] results in increased expression of SVIP mRNA (PMID 27188386)
- [NOG protein co-treated with the compound co-treated with dorsomorphin co-treated with 4-(5-benzo(1,3)dioxol-5-yl-4-pyridin-2-yl-1H-imidazol-2-yl)benzamide] results in increased expression of SYBU mRNA (PMID 27188386)
- [NOG protein co-treated with the compound co-treated with dorsomorphin co-treated with 4-(5-benzo(1,3)dioxol-5-yl-4-pyridin-2-yl-1H-imidazol-2-yl)benzamide] results in increased expression of SYK mRNA (PMID 27188386)
- [NOG protein co-treated with the compound co-treated with dorsomorphin co-treated with 4-(5-benzo(1,3)dioxol-5-yl-4-pyridin-2-yl-1H-imidazol-2-yl)benzamide] results in increased expression of SYNE1 mRNA (PMID 27188386)
- [NOG protein co-treated with the compound co-treated with dorsomorphin co-treated with 4-(5-benzo(1,3)dioxol-5-yl-4-pyridin-2-yl-1H-imidazol-2-yl)benzamide] results in increased expression of SYNE3 mRNA (PMID 27188386)
- [NOG protein co-treated with the compound co-treated with dorsomorphin co-treated with 4-(5-benzo(1,3)dioxol-5-yl-4-pyridin-2-yl-1H-imidazol-2-yl)benzamide] results in increased expression of SYNGR1 mRNA (PMID 27188386)
- [NOG protein co-treated with the compound co-treated with dorsomorphin co-treated with 4-(5-benzo(1,3)dioxol-5-yl-4-pyridin-2-yl-1H-imidazol-2-yl)benzamide] results in increased expression of SYNJ2 mRNA (PMID 27188386)
- [NOG protein co-treated with the compound co-treated with dorsomorphin co-treated with 4-(5-benzo(1,3)dioxol-5-yl-4-pyridin-2-yl-1H-imidazol-2-yl)benzamide] results in increased expression of SYNM mRNA (PMID 27188386)
- [NOG protein co-treated with the compound co-treated with dorsomorphin co-treated with 4-(5-benzo(1,3)dioxol-5-yl-4-pyridin-2-yl-1H-imidazol-2-yl)benzamide] results in increased expression of SYTL5 mRNA (PMID 27188386)
- [NOG protein co-treated with the compound co-treated with dorsomorphin co-treated with 4-(5-benzo(1,3)dioxol-5-yl-4-pyridin-2-yl-1H-imidazol-2-yl)benzamide] results in increased expression of TAC1 mRNA (PMID 27188386)
- [NOG protein co-treated with the compound co-treated with dorsomorphin co-treated with 4-(5-benzo(1,3)dioxol-5-yl-4-pyridin-2-yl-1H-imidazol-2-yl)benzamide] results in increased expression of TACC1 mRNA (PMID 27188386)
- [NOG protein co-treated with the compound co-treated with dorsomorphin co-treated with 4-(5-benzo(1,3)dioxol-5-yl-4-pyridin-2-yl-1H-imidazol-2-yl)benzamide] results in increased expression of TACSTD2 mRNA (PMID 27188386)
- [NOG protein co-treated with the compound co-treated with dorsomorphin co-treated with 4-(5-benzo(1,3)dioxol-5-yl-4-pyridin-2-yl-1H-imidazol-2-yl)benzamide] results in increased expression of TAF13 mRNA (PMID 27188386)
- [NOG protein co-treated with the compound co-treated with dorsomorphin co-treated with 4-(5-benzo(1,3)dioxol-5-yl-4-pyridin-2-yl-1H-imidazol-2-yl)benzamide] results in increased expression of TAGLN2 mRNA (PMID 27188386)
- [NOG protein co-treated with the compound co-treated with dorsomorphin co-treated with 4-(5-benzo(1,3)dioxol-5-yl-4-pyridin-2-yl-1H-imidazol-2-yl)benzamide] results in increased expression of TAGLN mRNA (PMID 27188386)
- [NOG protein co-treated with the compound co-treated with dorsomorphin co-treated with 4-(5-benzo(1,3)dioxol-5-yl-4-pyridin-2-yl-1H-imidazol-2-yl)benzamide] results in increased expression of TANC1 mRNA (PMID 27188386)
- [NOG protein co-treated with the compound co-treated with dorsomorphin co-treated with 4-(5-benzo(1,3)dioxol-5-yl-4-pyridin-2-yl-1H-imidazol-2-yl)benzamide] results in increased expression of TANC2 mRNA (PMID 27188386)
- [NOG protein co-treated with the compound co-treated with dorsomorphin co-treated with 4-(5-benzo(1,3)dioxol-5-yl-4-pyridin-2-yl-1H-imidazol-2-yl)benzamide] results in increased expression of TAOK3 mRNA (PMID 27188386)
- [NOG protein co-treated with the compound co-treated with dorsomorphin co-treated with 4-(5-benzo(1,3)dioxol-5-yl-4-pyridin-2-yl-1H-imidazol-2-yl)benzamide] results in increased expression of TAX1BP3 mRNA (PMID 27188386)
- [NOG protein co-treated with the compound co-treated with dorsomorphin co-treated with 4-(5-benzo(1,3)dioxol-5-yl-4-pyridin-2-yl-1H-imidazol-2-yl)benzamide] results in increased expression of TBC1D2 mRNA (PMID 27188386)
- [NOG protein co-treated with the compound co-treated with dorsomorphin co-treated with 4-(5-benzo(1,3)dioxol-5-yl-4-pyridin-2-yl-1H-imidazol-2-yl)benzamide] results in increased expression of TC2N mRNA (PMID 27188386)
- [NOG protein co-treated with the compound co-treated with dorsomorphin co-treated with 4-(5-benzo(1,3)dioxol-5-yl-4-pyridin-2-yl-1H-imidazol-2-yl)benzamide] results in increased expression of TCAIM mRNA (PMID 27188386)
- [NOG protein co-treated with the compound co-treated with dorsomorphin co-treated with 4-(5-benzo(1,3)dioxol-5-yl-4-pyridin-2-yl-1H-imidazol-2-yl)benzamide] results in increased expression of TCEAL7 mRNA (PMID 27188386)
- [NOG protein co-treated with the compound co-treated with dorsomorphin co-treated with 4-(5-benzo(1,3)dioxol-5-yl-4-pyridin-2-yl-1H-imidazol-2-yl)benzamide] results in increased expression of TCEAL9 mRNA (PMID 27188386)
- [NOG protein co-treated with the compound co-treated with dorsomorphin co-treated with 4-(5-benzo(1,3)dioxol-5-yl-4-pyridin-2-yl-1H-imidazol-2-yl)benzamide] results in increased expression of TCERG1L mRNA (PMID 27188386)
- [NOG protein co-treated with the compound co-treated with dorsomorphin co-treated with 4-(5-benzo(1,3)dioxol-5-yl-4-pyridin-2-yl-1H-imidazol-2-yl)benzamide] results in increased expression of TCIM mRNA (PMID 27188386)
- [NOG protein co-treated with the compound co-treated with dorsomorphin co-treated with 4-(5-benzo(1,3)dioxol-5-yl-4-pyridin-2-yl-1H-imidazol-2-yl)benzamide] results in increased expression of TDRP mRNA (PMID 27188386)
- [NOG protein co-treated with the compound co-treated with dorsomorphin co-treated with 4-(5-benzo(1,3)dioxol-5-yl-4-pyridin-2-yl-1H-imidazol-2-yl)benzamide] results in increased expression of TENM1 mRNA (PMID 27188386)
- [NOG protein co-treated with the compound co-treated with dorsomorphin co-treated with 4-(5-benzo(1,3)dioxol-5-yl-4-pyridin-2-yl-1H-imidazol-2-yl)benzamide] results in increased expression of TENM2 mRNA (PMID 27188386)
- [NOG protein co-treated with the compound co-treated with dorsomorphin co-treated with 4-(5-benzo(1,3)dioxol-5-yl-4-pyridin-2-yl-1H-imidazol-2-yl)benzamide] results in increased expression of TENT5A mRNA (PMID 27188386)
- [NOG protein co-treated with the compound co-treated with dorsomorphin co-treated with 4-(5-benzo(1,3)dioxol-5-yl-4-pyridin-2-yl-1H-imidazol-2-yl)benzamide] results in increased expression of TENT5C mRNA (PMID 27188386)
- [NOG protein co-treated with the compound co-treated with dorsomorphin co-treated with 4-(5-benzo(1,3)dioxol-5-yl-4-pyridin-2-yl-1H-imidazol-2-yl)benzamide] results in increased expression of TES mRNA (PMID 27188386)
- [NOG protein co-treated with the compound co-treated with dorsomorphin co-treated with 4-(5-benzo(1,3)dioxol-5-yl-4-pyridin-2-yl-1H-imidazol-2-yl)benzamide] results in increased expression of TEX264 mRNA (PMID 27188386)
- [NOG protein co-treated with the compound co-treated with dorsomorphin co-treated with 4-(5-benzo(1,3)dioxol-5-yl-4-pyridin-2-yl-1H-imidazol-2-yl)benzamide] results in increased expression of TFAP2A mRNA (PMID 27188386)
- [NOG protein co-treated with the compound co-treated with dorsomorphin co-treated with 4-(5-benzo(1,3)dioxol-5-yl-4-pyridin-2-yl-1H-imidazol-2-yl)benzamide] results in increased expression of TFPI2 mRNA (PMID 27188386)
- [NOG protein co-treated with the compound co-treated with dorsomorphin co-treated with 4-(5-benzo(1,3)dioxol-5-yl-4-pyridin-2-yl-1H-imidazol-2-yl)benzamide] results in increased expression of TFPI mRNA (PMID 27188386)
- [NOG protein co-treated with the compound co-treated with dorsomorphin co-treated with 4-(5-benzo(1,3)dioxol-5-yl-4-pyridin-2-yl-1H-imidazol-2-yl)benzamide] results in increased expression of TGFB1I1 mRNA (PMID 27188386)
- [NOG protein co-treated with the compound co-treated with dorsomorphin co-treated with 4-(5-benzo(1,3)dioxol-5-yl-4-pyridin-2-yl-1H-imidazol-2-yl)benzamide] results in increased expression of TGFB2 mRNA (PMID 27188386)
- [NOG protein co-treated with the compound co-treated with dorsomorphin co-treated with 4-(5-benzo(1,3)dioxol-5-yl-4-pyridin-2-yl-1H-imidazol-2-yl)benzamide] results in increased expression of THBD mRNA (PMID 27188386)
- [NOG protein co-treated with the compound co-treated with dorsomorphin co-treated with 4-(5-benzo(1,3)dioxol-5-yl-4-pyridin-2-yl-1H-imidazol-2-yl)benzamide] results in increased expression of THBS1 mRNA (PMID 27188386)
- [NOG protein co-treated with the compound co-treated with dorsomorphin co-treated with 4-(5-benzo(1,3)dioxol-5-yl-4-pyridin-2-yl-1H-imidazol-2-yl)benzamide] results in increased expression of THBS2 mRNA (PMID 27188386)
- [NOG protein co-treated with the compound co-treated with dorsomorphin co-treated with 4-(5-benzo(1,3)dioxol-5-yl-4-pyridin-2-yl-1H-imidazol-2-yl)benzamide] results in increased expression of THRB mRNA (PMID 27188386)
- [NOG protein co-treated with the compound co-treated with dorsomorphin co-treated with 4-(5-benzo(1,3)dioxol-5-yl-4-pyridin-2-yl-1H-imidazol-2-yl)benzamide] results in increased expression of THSD7A mRNA (PMID 27188386)
- [NOG protein co-treated with the compound co-treated with dorsomorphin co-treated with 4-(5-benzo(1,3)dioxol-5-yl-4-pyridin-2-yl-1H-imidazol-2-yl)benzamide] results in increased expression of THUMPD3 mRNA (PMID 27188386)
- [NOG protein co-treated with the compound co-treated with dorsomorphin co-treated with 4-(5-benzo(1,3)dioxol-5-yl-4-pyridin-2-yl-1H-imidazol-2-yl)benzamide] results in increased expression of TIFA mRNA (PMID 27188386)
- [NOG protein co-treated with the compound co-treated with dorsomorphin co-treated with 4-(5-benzo(1,3)dioxol-5-yl-4-pyridin-2-yl-1H-imidazol-2-yl)benzamide] results in increased expression of TIGAR mRNA (PMID 27188386)
- [NOG protein co-treated with the compound co-treated with dorsomorphin co-treated with 4-(5-benzo(1,3)dioxol-5-yl-4-pyridin-2-yl-1H-imidazol-2-yl)benzamide] results in increased expression of TIMP2 mRNA (PMID 27188386)
- [NOG protein co-treated with the compound co-treated with dorsomorphin co-treated with 4-(5-benzo(1,3)dioxol-5-yl-4-pyridin-2-yl-1H-imidazol-2-yl)benzamide] results in increased expression of TIMP3 mRNA (PMID 27188386)
- [NOG protein co-treated with the compound co-treated with dorsomorphin co-treated with 4-(5-benzo(1,3)dioxol-5-yl-4-pyridin-2-yl-1H-imidazol-2-yl)benzamide] results in increased expression of TJP2 mRNA (PMID 27188386)
- [NOG protein co-treated with the compound co-treated with dorsomorphin co-treated with 4-(5-benzo(1,3)dioxol-5-yl-4-pyridin-2-yl-1H-imidazol-2-yl)benzamide] results in increased expression of TKT mRNA (PMID 27188386)
- [NOG protein co-treated with the compound co-treated with dorsomorphin co-treated with 4-(5-benzo(1,3)dioxol-5-yl-4-pyridin-2-yl-1H-imidazol-2-yl)benzamide] results in increased expression of TLR3 mRNA (PMID 27188386)
- [NOG protein co-treated with the compound co-treated with dorsomorphin co-treated with 4-(5-benzo(1,3)dioxol-5-yl-4-pyridin-2-yl-1H-imidazol-2-yl)benzamide] results in increased expression of TLR4 mRNA (PMID 27188386)
- [NOG protein co-treated with the compound co-treated with dorsomorphin co-treated with 4-(5-benzo(1,3)dioxol-5-yl-4-pyridin-2-yl-1H-imidazol-2-yl)benzamide] results in increased expression of TM4SF18 mRNA (PMID 27188386)
- [NOG protein co-treated with the compound co-treated with dorsomorphin co-treated with 4-(5-benzo(1,3)dioxol-5-yl-4-pyridin-2-yl-1H-imidazol-2-yl)benzamide] results in increased expression of TM4SF1 mRNA (PMID 27188386)
- [NOG protein co-treated with the compound co-treated with dorsomorphin co-treated with 4-(5-benzo(1,3)dioxol-5-yl-4-pyridin-2-yl-1H-imidazol-2-yl)benzamide] results in increased expression of TM7SF3 mRNA (PMID 27188386)
- [NOG protein co-treated with the compound co-treated with dorsomorphin co-treated with 4-(5-benzo(1,3)dioxol-5-yl-4-pyridin-2-yl-1H-imidazol-2-yl)benzamide] results in increased expression of TMBIM6 mRNA (PMID 27188386)
- [NOG protein co-treated with the compound co-treated with dorsomorphin co-treated with 4-(5-benzo(1,3)dioxol-5-yl-4-pyridin-2-yl-1H-imidazol-2-yl)benzamide] results in increased expression of TMC5 mRNA (PMID 27188386)
- [NOG protein co-treated with the compound co-treated with dorsomorphin co-treated with 4-(5-benzo(1,3)dioxol-5-yl-4-pyridin-2-yl-1H-imidazol-2-yl)benzamide] results in increased expression of TMC6 mRNA (PMID 27188386)
- [NOG protein co-treated with the compound co-treated with dorsomorphin co-treated with 4-(5-benzo(1,3)dioxol-5-yl-4-pyridin-2-yl-1H-imidazol-2-yl)benzamide] results in increased expression of TMED5 mRNA (PMID 27188386)
- [NOG protein co-treated with the compound co-treated with dorsomorphin co-treated with 4-(5-benzo(1,3)dioxol-5-yl-4-pyridin-2-yl-1H-imidazol-2-yl)benzamide] results in increased expression of TMEFF2 mRNA (PMID 27188386)
- [NOG protein co-treated with the compound co-treated with dorsomorphin co-treated with 4-(5-benzo(1,3)dioxol-5-yl-4-pyridin-2-yl-1H-imidazol-2-yl)benzamide] results in increased expression of TMEM117 mRNA (PMID 27188386)
- [NOG protein co-treated with the compound co-treated with dorsomorphin co-treated with 4-(5-benzo(1,3)dioxol-5-yl-4-pyridin-2-yl-1H-imidazol-2-yl)benzamide] results in increased expression of TMEM120A mRNA (PMID 27188386)
- [NOG protein co-treated with the compound co-treated with dorsomorphin co-treated with 4-(5-benzo(1,3)dioxol-5-yl-4-pyridin-2-yl-1H-imidazol-2-yl)benzamide] results in increased expression of TMEM132B mRNA (PMID 27188386)
- [NOG protein co-treated with the compound co-treated with dorsomorphin co-treated with 4-(5-benzo(1,3)dioxol-5-yl-4-pyridin-2-yl-1H-imidazol-2-yl)benzamide] results in increased expression of TMEM144 mRNA (PMID 27188386)
- [NOG protein co-treated with the compound co-treated with dorsomorphin co-treated with 4-(5-benzo(1,3)dioxol-5-yl-4-pyridin-2-yl-1H-imidazol-2-yl)benzamide] results in increased expression of TMEM154 mRNA (PMID 27188386)
- [NOG protein co-treated with the compound co-treated with dorsomorphin co-treated with 4-(5-benzo(1,3)dioxol-5-yl-4-pyridin-2-yl-1H-imidazol-2-yl)benzamide] results in increased expression of TMEM200C mRNA (PMID 27188386)
- [NOG protein co-treated with the compound co-treated with dorsomorphin co-treated with 4-(5-benzo(1,3)dioxol-5-yl-4-pyridin-2-yl-1H-imidazol-2-yl)benzamide] results in increased expression of TMEM30B mRNA (PMID 27188386)
- [NOG protein co-treated with the compound co-treated with dorsomorphin co-treated with 4-(5-benzo(1,3)dioxol-5-yl-4-pyridin-2-yl-1H-imidazol-2-yl)benzamide] results in increased expression of TMEM40 mRNA (PMID 27188386)
- [NOG protein co-treated with the compound co-treated with dorsomorphin co-treated with 4-(5-benzo(1,3)dioxol-5-yl-4-pyridin-2-yl-1H-imidazol-2-yl)benzamide] results in increased expression of TMEM71 mRNA (PMID 27188386)
- [NOG protein co-treated with the compound co-treated with dorsomorphin co-treated with 4-(5-benzo(1,3)dioxol-5-yl-4-pyridin-2-yl-1H-imidazol-2-yl)benzamide] results in increased expression of TMOD2 mRNA (PMID 27188386)
- [NOG protein co-treated with the compound co-treated with dorsomorphin co-treated with 4-(5-benzo(1,3)dioxol-5-yl-4-pyridin-2-yl-1H-imidazol-2-yl)benzamide] results in increased expression of TMOD3 mRNA (PMID 27188386)
- [NOG protein co-treated with the compound co-treated with dorsomorphin co-treated with 4-(5-benzo(1,3)dioxol-5-yl-4-pyridin-2-yl-1H-imidazol-2-yl)benzamide] results in increased expression of TMPRSS2 mRNA (PMID 27188386)
- [NOG protein co-treated with the compound co-treated with dorsomorphin co-treated with 4-(5-benzo(1,3)dioxol-5-yl-4-pyridin-2-yl-1H-imidazol-2-yl)benzamide] results in increased expression of TMT1A mRNA (PMID 27188386)
- [NOG protein co-treated with the compound co-treated with dorsomorphin co-treated with 4-(5-benzo(1,3)dioxol-5-yl-4-pyridin-2-yl-1H-imidazol-2-yl)benzamide] results in increased expression of TMTC3 mRNA (PMID 27188386)
- [NOG protein co-treated with the compound co-treated with dorsomorphin co-treated with 4-(5-benzo(1,3)dioxol-5-yl-4-pyridin-2-yl-1H-imidazol-2-yl)benzamide] results in increased expression of TNFAIP2 mRNA (PMID 27188386)
- [NOG protein co-treated with the compound co-treated with dorsomorphin co-treated with 4-(5-benzo(1,3)dioxol-5-yl-4-pyridin-2-yl-1H-imidazol-2-yl)benzamide] results in increased expression of TNFAIP6 mRNA (PMID 27188386)
- [NOG protein co-treated with the compound co-treated with dorsomorphin co-treated with 4-(5-benzo(1,3)dioxol-5-yl-4-pyridin-2-yl-1H-imidazol-2-yl)benzamide] results in increased expression of TNFRSF10A mRNA (PMID 27188386)
- [NOG protein co-treated with the compound co-treated with dorsomorphin co-treated with 4-(5-benzo(1,3)dioxol-5-yl-4-pyridin-2-yl-1H-imidazol-2-yl)benzamide] results in increased expression of TNFRSF10B mRNA (PMID 27188386)

Compound: Phenylmercuric Acetate (MeSH D010662)
